MNXR131913: 4-chlorobenzoate--CoA ligase

Reaction: diphosphate + H(+) + 4-bromobenzoyl-CoA + AMP = 4-bromobenzoic acid + ATP + CoA
Mass and charge balanced.
Compounds:
- diphosphate (MNXM11; chebi:33019), HO7P2, charge -3, SMILES [H]OP(=O)([O-])OP(=O)([O-])[O-]
- H(+) (MNXM1; mnx:PROTON), H, charge 1, SMILES [H+]
- 4-bromobenzoyl-CoA (MNXM37359; chebi:188476), C28H35BrN7O17P3S, charge -4, SMILES CC(C)(COP(=O)([O-])OP(=O)([O-])OC[C@H]1O[C@@H](N2C=NC3=C2N=CN=C3N)[C@H](O)[C@@H]1OP(=O)([O-])[O-])[C@@H](O)C(=O)NCCC(=O)NCCSC(=O)C1=CC=C(Br)C=C1
- AMP (MNXM728294; chebi:456215), C10H12N5O7P, charge -2, SMILES NC1=NC=NC2=C1N=CN2[C@@H]1O[C@H](COP(=O)([O-])[O-])[C@@H](O)[C@H]1O
- 4-bromobenzoic acid (MNXM37357; chebi:60698), C7H5BrO2, charge 0, SMILES O=C(O)C1=CC=C(Br)C=C1
- ATP (MNXM3; chebi:30616), C10H12N5O13P3, charge -4, SMILES NC1=NC=NC2=C1N=CN2[C@@H]1O[C@H](COP(=O)([O-])OP(=O)([O-])OP(=O)([O-])[O-])[C@@H](O)[C@H]1O
- CoA (MNXM727276; chebi:57287), C21H32N7O16P3S, charge -4, SMILES CC(C)(COP(=O)([O-])OP(=O)([O-])OC[C@H]1O[C@@H](N2C=NC3=C2N=CN=C3N)[C@H](O)[C@@H]1OP(=O)([O-])[O-])[C@@H](O)C(=O)NCCC(=O)NCCS
EC numbers: 6.2.1.33 (4-chlorobenzoate--CoA ligase)

The same reaction in each source database:
- SABIO-RK 13285: ATP + Coenzyme A + 4-Bromobenzoate = Diphosphate + AMP + 4-Bromobenzoyl-CoA
